A lipid-related gene of Arabidopsis thaliana (LIPID MAPS Proteome Database).

Similarity: Contains 1 ENTH (epsin N-terminal homology) domain. {ECO:0000255 PROSITE-ProRule:PRU00243}.
Subcellular Location: Membrane, clathrin-coated pit {ECO:0000250}. Golgi apparatus {ECO:0000250}. Cytoplasmic vesicle, clathrin- coated vesicle {ECO:0000250}. Note=Colocalized with clathrin in the Golgi area. {ECO:0000250}.
GO function: 1-phosphatidylinositol binding (IEA)
GO process: clathrin coat assembly (IEA); endocytosis (IEA)
GO component: clathrin coat (IEA); coated pit (IEA); cytoplasmic vesicle (IEA); Golgi apparatus (IEA); plasma membrane (IDA)
Domains: AP180 N-terminal homology (ANTH) domain; ENTH_VHS; Epsin-like_N; Phosphoinositide-binding clathrin adaptor, domain 2

Name of this entry: AT5G35200, putative clathrin assembly protein (Arabidopsis thaliana).